Organism: Homo sapiens

Complexes listed under this subunit:
1. [this subunit], UBE2F [PDB; PDB:3fn1]
2. AR x4, [this subunit] x4 [PDB; PDB:5jjm]

Subunit: UBA3